5,6-epoxygentisylquinone (cpd33666) in ModelSEED biochemistry

formula C7H6O4, charge 0, mass 154.122; SMILES O=C1C=C(CO)C(=O)[C@@H]2O[C@H]12; InChIKey PLELZLHJHUZIGY-RQJHMYQMSA-N

Synonyms: (-)-phyllostine; (1R,6S)-3-(hydroxymethyl)-7-oxabicyclo[4.1.0]hept-3-ene-2,5-dione; epoxygentisylquinone; phyllostine

MetaCyc CPD-16724; ChEBI 145110

Formed in:
- isopatulin => 5,6-epoxygentisylquinone (rxn44692)
- NADP + (4S,5R,6R)-5,6-epoxy-4-hydroxy-2-hydroxymethylcyclohex-2-en-1-one <=> NADPH + H+ + 5,6-epoxygentisylquinone (rxn46924)
- O2 + Gentisyl alcohol => H2O + 5,6-epoxygentisylquinone (rxn48052)